PDLIM4 (PDZ and LIM domain 4)
Signalling relations curated in SPIKE. Organism: Homo sapiens.

Interacts with: TRIP6 (IP) [PMID 16713569]; RBPMS (IP) [PMID 16189514, 16713569]; ZNF408 (IP) [PMID 16189514]